Reaction: 2 NADH (MNXM10) + 2 acetyl-CoA (MNXM1104266) + 2 FADH2 (MNXM1105762) + O2 (MNXM735438) + 3'-S-hydroxy-pravastatin-tetranor-CoA (MNXM744435) = 2 FAD (MNXM1364149) + 2 CoA (MNXM727276) + 3'-S-hydroxy-pravastatin-CoA (MNXM744433) + 2 NAD(+) (MNXM8) + 2 H2O (WATER)
Not balanced or not checked.
Compounds:
- NADH (MNXM10; chebi:57945), C21H27N7O14P2, charge -2, SMILES NC(=O)C1=CN([C@@H]2O[C@H](COP(=O)([O-])OP(=O)([O-])OC[C@H]3O[C@@H](N4C=NC5=C4N=CN=C5N)[C@H](O)[C@@H]3O)[C@@H](O)[C@H]2O)C=CC1
- acetyl-CoA (MNXM1104266; chebi:57288), C23H34N7O17P3S, charge -4, SMILES CC(=O)SCCNC(=O)CCNC(=O)[C@H](O)C(C)(C)COP(=O)([O-])OP(=O)([O-])OC[C@H]1O[C@@H](N2C=NC3=C2N=CN=C3N)[C@H](O)[C@@H]1OP(=O)([O-])[O-]
- FADH2 (MNXM1105762; chebi:58307), C27H33N9O15P2, charge -2, SMILES CC1=CC2=C(C=C1C)N(C[C@H](O)[C@H](O)[C@H](O)COP(=O)([O-])OP(=O)([O-])OC[C@H]1O[C@@H](N3C=NC4=C3N=CN=C4N)[C@H](O)[C@@H]1O)C1=C(N2)C(=O)NC(=O)N1
- O2 (MNXM735438; chebi:15379), O2, charge 0, SMILES O=O
- 3'-S-hydroxy-pravastatin-tetranor-CoA (MNXM744435; biggM:3hpvstetcoa)
- FAD (MNXM1364149; chebi:57692), C27H33N9O15P2, charge 0, SMILES CC1=CC2=C(C=C1C)N(C[C@H](O)[C@H](O)[C@H](O)COP(=O)(O)OP(=O)(O)OC[C@H]1O[C@@H](N3C=NC4=C3N=CN=C4N)[C@H](O)[C@@H]1O)C1=NC(=O)NC(=O)C1=N2
- CoA (MNXM727276; chebi:57287), C21H32N7O16P3S, charge -4, SMILES CC(C)(COP(=O)([O-])OP(=O)([O-])OC[C@H]1O[C@@H](N2C=NC3=C2N=CN=C3N)[C@H](O)[C@@H]1OP(=O)([O-])[O-])[C@@H](O)C(=O)NCCC(=O)NCCS
- 3'-S-hydroxy-pravastatin-CoA (MNXM744433; biggM:3hpvscoa)
- NAD(+) (MNXM8; chebi:57540), C21H26N7O14P2, charge -1, SMILES NC(=O)C1=CC=C[N+]([C@@H]2O[C@H](COP(=O)([O-])OP(=O)([O-])OC[C@H]3O[C@@H](N4C=NC5=C4N=CN=C5N)[C@H](O)[C@@H]3O)[C@@H](O)[C@H]2O)=C1
- H2O (WATER; mnx:WATER), H2O, charge 0, SMILES [H]O[H]

The same reaction in each source database:
- BiGG: 2 Acetyl-CoA + 2 Flavin adenine dinucleotide reduced + 2 H+ + 2 Nicotinamide adenine dinucleotide - reduced + O2 O2 + 3'-S-hydroxy-pravastatin-tetranor-CoA = 2 Coenzyme A + 2 Flavin adenine dinucleotide oxidized + 2 H2O H2O + 2 Nicotinamide adenine dinucleotide + 3'-S-hydroxy-pravastatin-CoA

Names: Beta oxidation of 3-S-hydroxy-pravastatin-CoA to tatranor-CoA derivative in hepatocytes, mitochondria

Source identifiers: BiGG 3HPVSTETCOAhcm
MetaNetX MNXR153947
